EC 4.2.2.12: xanthan lyase

Class: Lyases (EC 4.-.-.-) > Carbon-oxygen lyases (EC 4.2.-.-) > Acting on polysaccharides (EC 4.2.2.-)
Reaction catalysed:
- Eliminative cleavage of the terminal beta-D-mannosyl-(1->4)-beta-D-glucuronosyl linkage of the side-chain of the polysaccharide xanthan, leaving a 4-deoxy-alpha-L-threo-hex-4-enuronosyl group at the terminus of the side-chain

Swiss-Prot proteins (1 in 1 organisms):
- Bacillus sp. (strain GL1): xly (Q9AQS0)
